MNXR187437: reaction in the MetaNetX namespace

Reaction: 4-hydroxybenzyl alcohol (MNXM107505) + 2 Oxidized-Azurins (MNXM731171) = 4-hydroxybenzaldehyde (MNXM577) + 2 Reduced-Azurins (MNXM734755)
Not balanced or not checked.
Compounds:
- 4-hydroxybenzyl alcohol (MNXM107505; chebi:67410), C7H8O2, charge 0, SMILES OCC1=CC=C(O)C=C1
- Oxidized-Azurins (MNXM731171; seedM:cpd27741)
- 4-hydroxybenzaldehyde (MNXM577; chebi:17597), C7H6O2, charge 0, SMILES O=CC1=CC=C(O)C=C1
- Reduced-Azurins (MNXM734755; seedM:cpd28065)

The same reaction in each source database:
- ModelSEED rxn47429: 4-Hydroxy-benzylalcohol + 2 Oxidized-Azurins = 2 H+ + p-Hydroxybenzaldehyde + 2 Reduced-Azurins
